Reaction: 3-Sulfino-L-alanine <-> L-Alanine + SO2 (SABIO-RK)

Treponema denticola: cystathionine gamma-lyase (EC 4.4.1.1). Source: Treponema denticola cystalysin catalyzes beta-desulfination of L-cysteine sulfinic acid and beta-decarboxylation of L-aspartate and oxalacetate (PMID 14623084).
  - 3-Sulfino-L-alanine => L-Alanine + SO2; recombinant; pH 7.4; Km(3-Sulfino-L-alanine) 0.049 ± 0.009 M, kcat 89 ± 7 s^-1, kcat/Km(3-Sulfino-L-alanine) 1800 ± 300 M^-1 s^-1